mucin core 3 and core 4 O-glycosylation

Organisms with evidence: Homo sapiens
Source: MetaCyc
The source copy stores no step order; order and directions below are inferred from shared metabolites.

Steps:
1. UDP-N-acetyl-α-D-galactosamine + a [protein] Ser/Thr => an N-acetyl-α-D-galactosalaminyl-[glycoprotein] + UDP + H+ (EC 2.4.1.41; 2.4.1.41-RXN)
   enzyme: polypeptide N-acetylgalactosaminyltransferase [Homo sapiens], encoded by GALNT1 (Q10472); located in membrane, Golgi apparatus
2. UDP-N-acetyl-α-D-glucosamine + an N-acetyl-α-D-galactosalaminyl-[glycoprotein] => core 3 + H+ + UDP (EC 2.4.1.147; 2.4.1.147-RXN)
   enzyme: acetylgalactosaminyl-O-glycosyl-glycoprotein β-1,3-N-acetylglucosaminyltransferase, gene not recorded (protein mucin core 3 beta 3-GlcNAc-transferase); cofactors: Mn2+; inhibited by Co2+
3. UDP-N-acetyl-α-D-glucosamine + core 3 => core 4 + H+ + UDP (EC 2.4.1.148; 2.4.1.148-RXN)
   enzyme: core 4 β-1,6-N-acetylglucosaminyltransferase [Homo sapiens], encoded by GCNT3 (O95395); located in membrane
   enzyme: acetylgalactosaminyl-O-glycosyl-glycoprotein β-1,6-N-acetylglucosaminyltransferase, gene not recorded (protein mucin core 4 beta 6-GlcNAc-transferase)

Genes (2): GALNT1, GCNT3

Identifier: PWY-7435
Pathway class: Protein Glycosylation
Expected taxonomic range: Metazoa
